Ortholog: Alphabaculovirus/Betabaculovirus ecdysteroid UDP-glucosyltransferase
KEGG ortholog K26443
Symbol: EGT
EC: 2.4.1.-

Functional classification:
- KEGG Orthology (KO) > Brite Hierarchies > Viral protein families > Viral proteins
- Viral proteins > dsDNA viruses > Autographa californica nuclear polyhedrosis virus

Cross-references:
- GO: 0008194
- CAZy: GT1

References:
- O'Reilly DR and Miller LK. A baculovirus blocks insect molting by producing ecdysteroid UDP-glucosyl transferase. Science 245:1110-2 (1989) PMID:2505387
- Evans OP and O'Reilly DR. Expression and structural characterization of a baculovirus ecdysteroid UDP-glucosyltransferase. J Gen Virol 80 ( Pt 2):485-492 (1999) doi:10.1099/0022-1317-80-2-485
